RHEA:54920: 13-cis-retinol + NADP(+) = 13-cis-retinal + NADPH + H(+)

Left side:
- 13-cis-retinol: CHEBI:45479; formula C20H30O, charge 0; SMILES CC1=C(/C=C/C(C)=C/C=C/C(C)=C\CO)C(C)(C)CCC1
- NADP(+) [NADP(3−)]: CHEBI:58349; formula C21H25N7O17P3, charge -3; SMILES NC(=O)c1ccc[n+]([C@@H]2O[C@H](COP(=O)([O-])OP(=O)([O-])OC[C@H]3O[C@@H](n4cnc5c(N)ncnc54)[C@H](OP(=O)([O-])[O-])[C@@H]3O)[C@@H](O)[C@H]2O)c1
Right side:
- 13-cis-retinal: CHEBI:45487; formula C20H28O, charge 0; SMILES CC1=C(/C=C/C(C)=C/C=C/C(C)=C\C=O)C(C)(C)CCC1
- NADPH [NADPH(4−)]: CHEBI:57783; formula C21H26N7O17P3, charge -4; SMILES NC(=O)C1=CN([C@@H]2O[C@H](COP(=O)([O-])OP(=O)([O-])OC[C@H]3O[C@@H](n4cnc5c(N)ncnc54)[C@H](OP(=O)([O-])[O-])[C@@H]3O)[C@@H](O)[C@H]2O)C=CC1
- H(+) [hydron]: CHEBI:15378; formula H, charge 1; SMILES [H+]
Reaction SMILES (left to right): CC1=C(/C=C/C(C)=C/C=C/C(C)=C\CO)C(C)(C)CCC1.NC(=O)C1=CC=C[N+]([C@@H]2O[C@H](COP(=O)([O-])OP(=O)([O-])OC[C@H]3O[C@@H](N4C=NC5=C4N=CN=C5N)[C@H](OP(=O)([O-])[O-])[C@@H]3O)[C@@H](O)[C@H]2O)=C1>>[H]C(=O)/C=C(C)\C=C\C=C(C)\C=C\C1=C(C)CCCC1(C)C.NC(=O)C1=CN([C@@H]2O[C@H](COP(=O)([O-])OP(=O)([O-])OC[C@H]3O[C@@H](N4C=NC5=C4N=CN=C5N)[C@H](OP(=O)([O-])[O-])[C@@H]3O)[C@@H](O)[C@H]2O)C=CC1.[H+]
Status: approved, chemically balanced.
Gene Ontology function: GO:0008106 alcohol dehydrogenase (NADP+) activity
Specific form of: a primary alcohol + NADP(+) = an aldehyde + NADPH + H(+) (RHEA:15937)

Enzymes curated in Swiss-Prot (10 proteins, 7 organisms):
- Homo sapiens (Human): AKR1B10, Aldo-keto reductase family 1 member B10 (O60218; physiological direction right-to-left; experimental; PMID:12732097); AKR1B1, Aldo-keto reductase family 1 member B1 (P15121; experimental; PMID:12732097); RDH11, Retinol dehydrogenase 11 (Q8TC12; experimental; PMID:12036956, PMID:12226107)
- Bos taurus (Bovine): AKR1B1, Aldo-keto reductase family 1 member B1 (P16116; by similarity)
- Drosophila melanogaster (Fruit fly): Ar1, Aldo-keto reductase 1B (M9PF61; by similarity)
- Mus musculus (Mouse): Akr1b1, Aldo-keto reductase family 1 member B1 (P45376; by similarity); Rdh11, Retinol dehydrogenase 11 (Q9QYF1; by similarity)
- Oryctolagus cuniculus (Rabbit): AKR1B1, Aldo-keto reductase family 1 member B1 (P15122; by similarity)
- Rattus norvegicus (Rat): Akr1b1, Aldo-keto reductase family 1 member B1 (P07943; by similarity)
- Sus scrofa (Pig): AKR1B1, Aldo-keto reductase family 1 member B1 (P80276; by similarity)

Literature: PMID:12732097, PMID:12226107
